Generation of AA‐containing PLs through PL remodeling
Ferroptosis: The Demise of Cells Through Phospholipid Peroxidation. Shaojie Cui, et al. Adv Sci (Weinh). 2026 Apr;13(23). PMC13104129, F2

Generation of AA‐containing PLs through PL remodeling. In mammalian cells, AA‐containing PLs (AA‐PLs), a major class of PUFA‐PLs, are generated through the PL remodeling pathway known as the Lands’ cycle. In the first step, phospholipase A2 (PLA2) family enzymes cleave newly synthesized PLs to generate lysophospholipids (LPLs) and free fatty acid (FFA). In the second step, AA is activated to AA‐CoA primarily by ACSL4, and then re‐esterified into LPLs by LPLATs, such as LPCAT3 or MBOAT7, to produce AA‐PLs, which sensitize cells to ferroptosis. This figure was created using BioRender (https://biorender.com/)

Possible Homo sapiens genes, matched automatically to the figure's text: LPL, LPCAT3, MBOAT7, ACSL4
